EC 1.14.99.39: ammonia monooxygenase (BRENDA) (part 3 of 4)
Reaction: NH3 + a reduced acceptor + O2 = NH2OH + an acceptor + H2O

Protein (continued):
- amoA (B6S4K0), amoA (B7VFD4), amoA (B7VFD5), amoA (B7VFD8), amoA (B7VFE0), amoA (B7VFE1), amoA (B7VFE2), amoA (Q1HD41), amoA (Q1HD88) (amoA (B6S4K0): subunit A; from archaeal communities inhabiting the waste pile of the Sliven uranium mine and the soil of the Buhovo uranium mine in Bulgaria; amoA (B7VFD4): subunit A; from archaeal communities inhabiting the waste pile of the Sliven uranium mine and the soil of the Buhovo uranium mine in Bulgaria; amoA (B7VFD5): subunit A; from archaeal communities inhabiting the waste pile of the Sliven uranium mine and the soil of the Buhovo uranium mine in Bulgaria; amoA (B7VFD8): subunit A; from archaeal communities inhabiting the waste pile of the Sliven uranium mine and the soil of the Buhovo uranium mine in Bulgaria; amoA (B7VFE0): subunit A; from archaeal communities inhabiting the waste pile of the Sliven uranium mine and the soil of the Buhovo uranium mine in Bulgaria; amoA (B7VFE1): from archaeal communities inhabiting the waste pile of the Sliven uranium mine and the soil of the Buhovo uranium mine in Bulgaria; amoA (B7VFE2): subunit A; from archaeal communities inhabiting the waste pile of the Sliven uranium mine and the soil of the Buhovo uranium mine in Bulgaria; amoA (Q1HD41): subunit A; from archaeal communities inhabiting the waste pile of the Sliven uranium mine and the soil of the Buhovo uranium mine in Bulgaria; amoA (Q1HD88): subunit A; from archaeal communities inhabiting the waste pile of the Sliven uranium mine and the soil of the Buhovo uranium mine in Bulgaria); uncultured crenarchaeote [Radeva 2014]
- amoA1 (O68938), amoA2 (Q7BTP5); Nitrosomonas europaea [Hommes 1998]
- amoA1 (Q04507) (gene amoA); Nitrosomonas europaea, Nitrosomonas europaea ATCC 19718 [Tavormina 2011]
- amoA1 (Q04507), amoB1 (Q04508) (subunits a and b); Nitrosomonas europaea, Nitrosomonas europaea ATCC 19718 [Bennett 2016, Miyaji 2015]
- amoB1 (Q04508); Nitrosomonas europaea [Fiencke 2006, Bergmann 1994]
- amoC1 (H2VFU7), amoC3 (O85721), amoA1 (Q04507), amoB1 (Q04508), amoC2 (Q82T63) (amoC1 (H2VFU7): gene amoC1 encoding ammonia monoxygenase subunit C1; gene amoC1 encoding ammonia monoxygenase subunit C1; amoC3 (O85721): gene amoC3 encoding ammonia monoxygenase subunit C3; gene amoC3 encoding ammonia monoxygenase subunit C3; amoA1 (Q04507): genes amoA1 and amoA2 encoding ammonia monoxygenase subunits A1/A2; genes amoA1 and amoA2 encoding ammonia monoxygenase subunits A1/A2; amoB1 (Q04508): genes amoB1 and amoB2 encoding ammonia monoxygenase subunits B1/B2; genes amoB1 and amoB2 encoding ammonia monoxygenase subunits B1/B2; amoC2 (Q82T63): gene amoC2 encoding ammonia monoxygenase subunit C2; gene amoC2 encoding ammonia monoxygenase subunit C2); Nitrosomonas europaea [Berube 2012]
- E5KWS2, E5KWS3, E5KWS5, E5KWS7, E5KWS8, E5KWT3, E5KWT6, E5KWT8, E5KWU2, E5KWU5, E5KWU9, E5KWV0, E5KWV5, E5KWV9, E5KWW3, E5KWW5, E5KWW8, E5KWW9, E5KWX4, E5KWY2, E5KWY3, E5KWY6, E5KWZ1, E5KWZ4, E5KX01, E5KX02, E5KX05, E5KX08, E5KX10 (E5KWS2: gene amoA, uncultured archaeon; gene amoA, Thaumarchaeota; E5KWS3: gene amoA, uncultured archaeon; gene amoA, Thaumarchaeota; E5KWS5: gene amoA, uncultured archaeon; gene amoA, Thaumarchaeota; E5KWS7: gene amoA, uncultured archaeon; gene amoA, Thaumarchaeota; E5KWS8: gene amoA, uncultured archaeon; gene amoA, Thaumarchaeota; E5KWT3: gene amoA, uncultured archaeon; gene amoA, Thaumarchaeota; E5KWT6: gene amoA, uncultured archaeon; gene amoA, Thaumarchaeota; E5KWT8: gene amoA, uncultured archaeon; gene amoA, Thaumarchaeota; E5KWU2: gene amoA, uncultured archaeon; gene amoA, Thaumarchaeota; E5KWU5: gene amoA, uncultured archaeon; gene amoA, Thaumarchaeota; E5KWU9: gene amoA, uncultured archaeon; gene amoA, Thaumarchaeota; E5KWV0: gene amoA, uncultured archaeon; gene amoA, Thaumarchaeota; E5KWV5: gene amoA, uncultured archaeon; gene amoA, Thaumarchaeota; E5KWV9: gene amoA, uncultured archaeon; gene amoA, Thaumarchaeota; E5KWW3: gene amoA, uncultured archaeon; gene amoA, Thaumarchaeota; E5KWW5: gene amoA, uncultured archaeon; gene amoA, Thaumarchaeota; E5KWW8: gene amoA, uncultured archaeon; gene amoA, Thaumarchaeota; E5KWW9: gene amoA, uncultured archaeon; gene amoA, Thaumarchaeota; E5KWX4: gene amoA, uncultured archaeon; gene amoA, Thaumarchaeota; E5KWY2: gene amoA, uncultured archaeon; gene amoA, Thaumarchaeota; E5KWY3: gene amoA, uncultured archaeon; gene amoA, Thaumarchaeota; E5KWY6: gene amoA, uncultured archaeon; gene amoA, Thaumarchaeota; E5KWZ1: gene amoA, uncultured archaeon; gene amoA, Thaumarchaeota; E5KWZ4: gene amoA, uncultured archaeon; gene amoA, Thaumarchaeota; E5KX01: gene amoA, uncultured archaeon; gene amoA, Thaumarchaeota; E5KX02: gene amoA, uncultured archaeon; gene amoA, Thaumarchaeota; E5KX05: gene amoA, uncultured archaeon; gene amoA, Thaumarchaeota; E5KX08: gene amoA, uncultured archaeon; gene amoA, Thaumarchaeota; E5KX10: gene amoA, uncultured archaeon; gene amoA, Thaumarchaeota); uncultured archaeon [Stopnisek 2010]

Reaction and mechanism:
- NH3 + a reduced acceptor + O2 = NH2OH + an acceptor + H2O (mechanism, active-site model for ammonia monooxygenase consisting of an NH3-binding site and a second site that binds noncompetitive inhibitors, with oxidation occurring at either site); Nitrosomonas europaea [Keener 1993]

Natural substrates and products:
- ammonia oxidation is the first and rate-limiting step of chemoautotrophic nitrification; uncultured crenarchaeote [Beman 2007]
- enzyme AMO-Ne in whole cells produces 1- and 2-alcohols from C4-C8n-alkanes, the regioselectivity is dependent on the length of the carbon chain. 2-Alcohols produced from C4-C7n-alkanes are predominantly either the R- or S-enantiomers, while 2-octanol produced from n-octane is racemic. AMO-Ne can discriminate between the prochiral hydrogens at the C-2 position, with the degree of discrimination varying according to the n-alkane, and AMO-Ne shows a distinct ability to discriminate between the orientation of n-butane and n-pentane in the catalytic site, as compared to the particulate methane monooxygenase (pMMO, EC 1.14.18.3) of Methylococcus capsulatus (Bath) and that of Methylosinus trichosporium OB3b; Nitrosomonas europaea, Nitrosomonas europaea ATCC 19718 [Miyaji 2015]
- ammonia + AH2 + O2 -> NH2OH + A + H2O; Nitrosomonas europaea [Gilch 2009a]
- ammonia + AH2 + O2 -> NH2OH + A + H2O (anaerobic ammonia oxidation); Nitrosomonas europaea [Schmidt 2008]
- NH3 + a reduced acceptor + O2 -> NH2OH + an acceptor + H2O; Nitrosomonas europaea, Nitrosomonas europaea ATCC 19718, Acinetobacter sp., Acinetobacter sp. Y16 [Bennett 2016, Zhang 2015, Miyaji 2015]

Substrates and products:
- active-site model for ammonia monooxygenase consisting of an NH3-binding site and a second site that binds noncompetitive inhibitors, with oxidation occurring at either site; Nitrosomonas europaea [Keener 1993]
- ammonia monooxygenase of Nitrosomonas europaea catalyzes the oxidation of alkanes (up to C8) to alcohols and alkenes (up to C5) to epoxides and alcohols in the presence of ammonium ions. Straight-chain, N-terminal alkynes (up to C10) all exhibit a time-dependent inhibition of ammonia oxidation without effects on hydrazine oxidation; Nitrosomonas europaea [Hyman 1988]
- analysis of selectivity of ammonia monooxygenase from Nitrosomonas europaea (AMO-Ne) for the oxidation of C4-C8n-alkanes to the corresponding alcohol isomers, ability of enzyme AMO-Ne to recognize the n-alkane orientation within the catalytic site, overview; Nitrosomonas europaea, Nitrosomonas europaea ATCC 19718 [Miyaji 2015]
- identification of organic oxidation products and comparison of the reactivities of monohalogenated ethanes and n-chlorinated C1 to C4 alkanes for oxidation by whole cells of Nitrosomonas europaea. The dehalogenating potential of the ammonia monooxygenase in Nitrosomonas europaea may have practical applications for the detoxification of contaminated soil and groundwater; Nitrosomonas europaea [Rasche 1990]
- methyl fluoride and dimethyl ether are converted to formaldehyde and a mixture of methanol and formaldehyde, respectively by ammonia monooxygenase; Nitrosomonas europaea [Hyman 1994]
- the affinity of the enzyme for NO2/N2O is higher than for O2. NO2 might be a suitable oxidant for aerobic ammonia oxidation as well; Nitrosomonas europaea [Schmidt 2008]
- the enzyme can catalyze the oxidation of ammonium without stabilizing agents in vitro at low temperatures; Acinetobacter sp., Acinetobacter sp. Y16 [Zhang 2013]
- the enzyme catalyzes the oxidation of ammonium without stabilizing agents in vitro at low temperature; Acinetobacter sp., Acinetobacter sp. Y16 [Zhang 2015]
- the free ethynyl group of the inactive enzyme-inactivator adduct is conjugated with either a visualization tag (e.g., Alexa Fluor 647 azide) or an affinity purification tag (e.g., biotin-azide) using a copper-catalyzed azide-alkyne cycloaddition (CuAAC) reaction. The resulting enzyme-probe-tag conjugant can then either be (i) visualized using IR fluorescence in SDS-PAGE or (ii) enriched by affinity chromatography, tryptically digested, and identified by LC-MS/MS; Nitrosomonas europaea, Nitrosomonas europaea ATCC 19718 [Bennett 2016]
- ammonia + AH2 + O2 -> NH2OH + A + H2O; Nitrosomonas europaea, Paracoccus denitrificans [Keener 1993, Keener 1998, Moi 1996, Ensign 1993]
- ammonia + AH2 + O2 -> NH2OH + A + H2O (anaerobic ammonia oxidation); Nitrosomonas europaea [Arp 2002, Juliette 1993a]
- ammonia + AH2 + O2 -> NH2OH + A + H2O (electron transfer during the oxidation); Nitrosomonas europaea [Whittaker 2000]
- ammonia + AH2 + O2 -> NH2OH + A + H2O (test of electron donors to ammonia monooxygenase in whole cells of Nitrosomonas europaea. Positive results are obtained with tri- and tetramethylhydroquinone); Nitrosomonas europaea [Shears 1986]
- ammonia + AH2 + O2 -> NH2OH + A + H2O (under both oxic and anoxic conditions, the enzyme is responsible for the oxidation of ammonia to hydroxylamine. NO and NO2 are assumed to act as additional oxidants); Nitrosomonas europaea [Schmidt 2008]
- ethylene + a reduced acceptor + O2 -> ? + an acceptor + H2O; Nitrosomonas europaea, Nitrosomonas europaea ATCC 19718 [Bennett 2016]
- NH3 + duroquinol + O2 -> NH2OH + duroquinone + H2O; Nitrosomonas europaea, Nitrosomonas europaea ATCC 19718 [Miyaji 2015]

Cofactors:
- cytochrome c1 (the gamma-subunit of the alpha3beta3gamma3 enzyme is cytochrome c1); Nitrosomonas europaea [Gilch 2009a]
- duroquinol (artificial); Nitrosomonas europaea [Miyaji 2015]

Metals and ions:
- Zn2+, Co2+, Ni2+, Fe2+, Fe3+, Ca2+, Mg2+, Mn2+, Cr3+, and Ag+, are ineffective at stimulating AMO activity; Nitrosomonas europaea [Ensign 1993]
- copper (contains a labile copper centre); Paracoccus denitrificans [Moi 1996]
- Cu2+ (CuCl2 stimulates AMO activity in vitro); Acinetobacter sp. [Zhang 2015]
- Cu2+ (an N-terminal copper binding site); Candidatus Nitrosocaldus yellowstonensis [Lawton 2014]
- Cu2+ (required); Nitrosomonas europaea [Bennett 2016]
- Cu2+ (the addition of CuCl2 to cell extracts results in 5- to 15-fold stimulation of ammonia-dependent O2 consumption, ammonia-dependent nitrite production, and hydrazine-dependent ethane oxidation. Two populations of AMO in cell extracts. The low, copper-independent (residual) AMO activity is completely inactivated by acetylene in the absence of exogenously added copper. The copper-dependent (activable) AMO activity is protected against acetylene inactivation in the absence of copper. However, in the presence of copper both populations of AMO are inactivated by acetylene); Nitrosomonas europaea [Ensign 1993]
- Cu2+ (the enzyme contains Cu (9.4 mol per mol enzyme), Fe (3.9 mol per mol enzyme), and Zn (0.5 to 2.6 mol per mol enzyme)); Nitrosomonas europaea [Gilch 2009a]
- CuCl2 (stimulates enzyme activity in vitro); Acinetobacter sp. [Zhang 2013]
- Iron (iron capable of forming the S = 3/2 complex is a catalytic component of ammonia monooxygenase of Nitrosomonas europaea, possibly a part of the oxygen-activating center); Nitrosomonas europaea [Zahn 1996]
- Iron (the enzyme contains Cu (9.4 mol per mol enzyme), Fe (3.9 mol per mol enzyme), and Zn (0.5 to 2.6 mol per mol enzyme)); Nitrosomonas europaea [Gilch 2009a]
- MgCl2 (stimulates in vitro. Loss of enzyme activity upon lysis of Nitrosomonas europaea results from the loss of copper from the enzyme, generating a catalytically inactive, yet stable and activable, form of the enzyme); Nitrosomonas europaea [Ensign 1993]
- Zinc (the enzyme contains Cu (9.4 mol per mol enzyme), Fe (3.9 mol per mol enzyme), and Zn (0.5 to 2.6 mol per mol enzyme)); Nitrosomonas europaea [Gilch 2009a]

Activators (+):
- Serum albumin (stimulates in vitro); Nitrosomonas europaea [Ensign 1993]
- spermine (stimulates in vitro); Nitrosomonas europaea [Ensign 1993]

Inhibitors (-):
- active-site model for ammonia monooxygenase consisting of an NH3-binding site and a second site that binds noncompetitive inhibitors, with oxidation occurring at either site; Nitrosomonas europaea [Keener 1993]
- many alkynes are mechanism-based inactivators of AMO, activity-based protein profiling method for the enzyme using 1,7-octadiyneas a probe. Many organic compounds reversibly inhibit ammonia oxidation through their action as alternative substrates for AMO. These compounds include diverse alkanes, alkenes, aromatics, ethers, and halogenated compounds. The simplest organic AMO substrates, such as methane and ethylene, are competitive inhibitors of ammonia oxidation, while other substrates exhibit more complex inhibition patterns. Mechanism-based enzyme inactivation, overview. The free ethynyl group of the inactive enzyme-inactivator adduct is conjugated with either a visualization tag (e.g., Alexa Fluor 647 azide) or an affinity purification tag (e.g., biotin-azide) using a copper-catalyzed azide-alkyne cycloaddition (CuAAC) reaction. The resulting enzyme-probe-tag conjugant can then either be (i) visualized using IR fluorescence in SDS-PAGE or (ii) enriched by affinity chromatography, tryptically digested, and identified by LC-MS/MS; Nitrosomonas europaea [Bennett 2016]
- no inhibition by 0.6 mM cyclopropane; Nitrosomonas europaea [Keener 1998]
- ordinary laboratory lighting inhibits ammonia monooxygenase over a period of 1 h. Acetylene is not an inhibitor at 1 mM; Paracoccus denitrificans [Moi 1996]
- 1,2-dimethylcyclopropane (22 mM, 93% inhibition, mechanism-based inactivator, ammonia enhances the rate of inactivation); Nitrosomonas europaea [Keener 1998]
- 1,3-phenylenediamine (0.05 mM, 93% inhibition, mechanism-based inactivator, ammonia enhances the rate of inactivation); Nitrosomonas europaea [Keener 1998]
- 1,7-octadiyne (17OD, complete inhibition, inactivation of NH4+-dependent O2 uptake by Nitrosomonas europaea in a time- and concentration-dependent manner. The effects of 17OD are specific for ammonia-oxidizing activity (17OD has no inhibitory effect on NH2OH-dependent O2 uptake), and de novo protein synthesis is required to reestablish this activity in cells exposed to 17OD. NH4Cl does not protect against inactivation of ammonia-oxidizing activity by 17OD under the conditions tested. 17OD is an irreversible inactivator of AMO); Nitrosomonas europaea [Bennett 2016]
- 1-hexyne (mechanism-based inactivator, ammonia enhances the rate of inactivation); Nitrosomonas europaea [Keener 1998]
- 3-Aminophenol (0.25 mM, 39% inhibition); Nitrosomonas europaea [Keener 1998]
- 3-hexyne (mechanism-based inactivator, ammonia enhances the rate of inactivation); Nitrosomonas europaea [Keener 1998]
- 4-chloroaniline (0.25 mM, 20% inhibition); Nitrosomonas europaea [Keener 1998]
- Acetylene; Nitrosomonas europaea [Juliette 1993a, Zahn 1996]
- Acetylene (His191 is part of the acetylene-activating site in AMO or at least directly neighbours this site); Nitrosomonas europaea [Gilch 2009b]
- Acetylene (mechanism-based inactivator, ammonia slows the rate of inactivation); Nitrosomonas europaea [Keener 1998]
- Acetylene (mechanism-based inhibitor, specifically interacts with catalytically active ammonia monooxygenase); Nitrosomonas europaea [Gilch 2009a]
- Acetylene (two populations of AMO in cell extracts. The low, copper-independent (residual) AMO activity is completely inactivated by acetylene in the absence of exogenously added copper. The copper-dependent (activable) AMO activity is protected against acetylene inactivation in the absence of copper. In the presence of copper both populations of AMO are inactivated by acetylene); Nitrosomonas europaea [Ensign 1993]
- allylsulfide (specific, mechanism-based inactivator, anaerobic conditions or the presence of allylthiourea protect the enzyme from inactivation, ammonia increases the rate of inactivation); Nitrosomonas europaea [Juliette 1993b]
- Allylthiourea; Nitrosomonas europaea [Juliette 1993a]
- Allylthiourea (0.5 mM, complete inhibition); Paracoccus denitrificans [Moi 1996]
- aniline (0.25 mM, 29% inhibition); Nitrosomonas europaea [Keener 1998]
- anisole (0.25 mM, 33% inhibition); Nitrosomonas europaea [Keener 1998]
- Bromoethane (noncompetitive); Nitrosomonas europaea [Keener 1993]
- chloramphenicol (rate of NO2- production by 1,7-octadiyne-untreated cells is about 30% lower in the presence of chloramphenicol); Nitrosomonas europaea [Bennett 2016]
- chloroethane (noncompetitive); Nitrosomonas europaea [Keener 1993]
- Chloromethane (noncompetitive); Nitrosomonas europaea [Keener 1993]
- chloropropane (noncompetitive); Nitrosomonas europaea [Keener 1993]
- cyclopropyl bromide (0.007 mM, 97% inhibition, mechanism-based inactivator, ammonia slows the rate of inactivation); Nitrosomonas europaea [Keener 1998]
- cyclopropylamine (2.5 mM, 22% inhibition); Nitrosomonas europaea [Keener 1998]
- diethyldithiocarbamate (1 mM, complete inhibition); Paracoccus denitrificans [Moi 1996]
- Dimethyl ether (inhibits ammonia oxidation); Nitrosomonas europaea [Hyman 1994]
- dimethyldisulfide (weak inhibitor of ammonia oxidation); Nitrosomonas europaea [Juliette 1993a]
- Dimethylsulfide (weak inhibitors of ammonia oxidation. Depletion of dimethylsulfide requires O2 and is prevented with either acetylene or allylthiourea); Nitrosomonas europaea [Juliette 1993a]
- ethane (noncompetitive); Nitrosomonas europaea [Keener 1993]
- ethylene (competitive); Nitrosomonas europaea [Keener 1993]
- Iodoethane (noncompetitive); Nitrosomonas europaea [Keener 1993]
- iodomethane (noncompetitive); Nitrosomonas europaea [Keener 1993]
- methane (competitive); Nitrosomonas europaea [Keener 1993]
- methyl fluoride (inhibits ammonia oxidation); Nitrosomonas europaea [Hyman 1994]
- n-butane (noncompetitive); Nitrosomonas europaea [Keener 1993]
- n-chloropropane (noncompetitive); Nitrosomonas europaea [Keener 1993]
- p-anisidine (0.05 mM, 98% inhibition, mechanism-based inactivator, ammonia enhances the rate of inactivation); Nitrosomonas europaea [Keener 1998]
- palmitoleic acid; Nitrosomonas europaea [Juliette 1995]
- propane (noncompetitive); Nitrosomonas europaea [Keener 1993]
- resorcinol (0.25 mM, 27% inhibition); Nitrosomonas europaea [Keener 1998]
- rifampicin (rate of NO2- production by 1,7-octadiyne-untreated cells is about 15% lower in the presence of rifampin); Nitrosomonas europaea [Bennett 2016]

Ki:
- 0.03 mM for Iodoethane (value derived from intercept replot); Nitrosomonas europaea [Keener 1993]
- 0.03 mM for iodomethane (value derived from intercept replot); Nitrosomonas europaea [Keener 1993]
- 0.097 mM for cyclopropyl bromide (pH 7.8, 30°C); Nitrosomonas europaea [Keener 1998]
- 0.13 mM for iodomethane (value derived from slope replot); Nitrosomonas europaea [Keener 1993]
- 0.22 mM for Bromoethane (value derived from intercept replot); Nitrosomonas europaea [Keener 1993]
- 0.22 mM for ethane (value derived from slope replot); Nitrosomonas europaea [Keener 1993]
- 0.29 mM for Iodoethane (value derived from slope replot); Nitrosomonas europaea [Keener 1993]
- 0.3 mM for Chloromethane (value derived from slope replot); Nitrosomonas europaea [Keener 1993]
- 0.3 mM for n-butane (value derived from intercept replot); Nitrosomonas europaea [Keener 1993]
- 0.44 mM for propane (value derived from intercept replot); Nitrosomonas europaea [Keener 1993]
- 0.49 mM for Bromoethane (value derived from slope replot); Nitrosomonas europaea [Keener 1993]
- 0.5 mM for chloropropane (value derived from slope replot); Nitrosomonas europaea [Keener 1993]
- 0.5 mM for n-chloropropane (value derived from slope replot); Nitrosomonas europaea [Keener 1993]
- 0.66 mM for ethylene (value derived from slope replot); Nitrosomonas europaea [Keener 1993]
- 0.89 mM for ethane (value derived from intercept replot); Nitrosomonas europaea [Keener 1993]
- 0.92 mM for n-butane (value derived from slope replot); Nitrosomonas europaea [Keener 1993]
- 1 mM for p-anisidine (pH 7.8, 30°C); Nitrosomonas europaea [Keener 1998]
- 1.01 mM for chloroethane (value derived from intercept replot); Nitrosomonas europaea [Keener 1993]
- 1.41 mM for chloroethane (value derived from slope replot); Nitrosomonas europaea [Keener 1993]
- 1.42 mM for chloroethane (value derived from intercept replot); Nitrosomonas europaea [Keener 1993]
- 1.43 mM for propane (value derived from slope replot); Nitrosomonas europaea [Keener 1993]
- 1.47 mM for Chloromethane (value derived from intercept replot); Nitrosomonas europaea [Keener 1993]
- 1.49 mM for chloropropane (value derived from intercept replot); Nitrosomonas europaea [Keener 1993]
- 1.49 mM for n-chloropropane (value derived from intercept replot); Nitrosomonas europaea [Keener 1993]
- 3.24 mM for methane (value derived from slope replot); Nitrosomonas europaea [Keener 1993]
- 5.15 mM for chloroethane (value derived from slope replot); Nitrosomonas europaea [Keener 1993]

KM:
- stoichiometry, ammonia and oxygen uptake, and catalytic kinetics of ammonia oxidation using an optimized microrespirometry setup, nitrite oxidation follows a two-site saturation kinetics, overview; Nitrobacter winogradskyi [Martens-Habbena 2011]
- stoichiometry, ammonia and oxygen uptake, and catalytic kinetics of ammonia oxidation using an optimized microrespirometry setup, overview; Nitrosomonas europaea [Martens-Habbena 2011]
- stoichiometry, ammonia and oxygen uptake, and catalytic kinetics of ammonia oxidation using an optimized microrespirometry setup, overview. The ammonia oxidation kinetic does not obey a classical Michaelis-Menten model; Nitrosococcus oceani [Martens-Habbena 2011]
- stoichiometry, ammonia and oxygen uptake, and catalytic kinetics of ammonia oxidation, using an optimized microrespirometry setup, Michaelis-Menten kinetic model, overview; Nitrosopumilus maritimus [Martens-Habbena 2011]
- 0.85 mM for ammonia (pH 7.8, 30°C); Nitrosomonas europaea [Keener 1998]

Specific activity:
- 0.089 µmol/min/mg (intact cells); Nitrosomonas europaea [Gilch 2009a]
- 23.2 µmol/min/mg (purified native enzyme, pH 7.5, 15°C); Acinetobacter sp. [Zhang 2015]
- 8 µmol/min/mg; Paracoccus denitrificans [Moi 1996]

Function:
- AmoC subunit confers greater enzyme stability. Enzyme expression in stress response, overview; Nitrosomonas europaea [Berube 2012]
- Nitrosopumilus maritimus is adapted to grow on ammonia concentrations found in oligotrophic open ocean environments, far below the survival threshold of ammonia-oxidizing bacteria. The archaeal AMO oxidizes ammonia to hydroxylamine similar to the bacterial pathway; Nitrosopumilus maritimus [Martens-Habbena 2011]
- determination of archaeal diversity present in Caribbean giant barrel sponges undergoing cyclic and fatal bleaching, and the relative expression of the amoA gene in the different tissues, overview; Crenarchaeota [Lopez-Legentil 2010]
- enzyme expression in stress response, overview; Nitrosomonas europaea [Berube 2012]
- the enzyme can catalyze the oxidation of ammonium without stabilizing agents in vitro at low temperatures; Acinetobacter sp. [Zhang 2013]
- the pMMO active site is believed to reside in the soluble N-terminal region of the pmoB subunit. Modeling and structure comparisons of the N-terminal domain of the B subunit in the AMO/pMMO superfamily; Candidatus Nitrosocaldus yellowstonensis [Lawton 2014]
- evolution (nitrifying bacteria are responsible for ammonia oxidation and mainly belong to the Proteobacteria or Nitrospira phyla, comparison of bacterial community profiles among DNA libraries rom analyzed in Proteobacteria from composts produced from either food waste or cattle manure); Proteobacteria [Kitamura 2016]
- evolution (particulate methane monooxygenase and ammonia monooxygenase are evolutionarily related enzymes despite their different physiological roles in these bacteria. Nitrosococcus oceonus AmoA shows higher identity to PmoA (methane monooxygenase) sequences from other members of the gamma-proteobacteria than to AmoA sequences); Nitrosococcus oceani [Holmes 1995]
- evolution (phylogenetic diversity of archaea and the archaeal ammonia monooxygenase gene in populations from uranium mining-impacted locations in Bulgaria, phylogenetic analysis. The main pollutants were Cu and Zn, U, Cr, As, Pb, and sulfates, dependent on the location, overview); uncultured crenarchaeote [Radeva 2014]
- evolution (reconstruction of AmoA protein sequence evolution during a major evolutionary transition to acidophily in the C14 lineage of Nitrosotalea, and ancestral reconstruction of sequence changes fixed in the AmoA protein during the evolutionary transition to acidophily in the C11 lineage of Nitrososphaera, AmoA protein evolution during ancestral pH adaptation events, nature of selection associated with AmoA evolution, overview. Three pH-adapted lineages are particularly important in terms of their high abundance in contemporary terrestrial ecosystems, i.e. the phylogenetically-distant acidophilic lineages called C11 (within Nitrososphaera) and C14/C15 (within Nitrosotalea) and the alkalinophilic lineage called C1/2 (within Nitrososphaera)); Candidatus Nitrosotalea, Nitrosopumilus, Nitrososphaera [Macqueen 2016]
- evolution (the enzyme belongs to the ammonia monooxygenase (AMO)/particulate methane monooxygenase (pMMO) superfamily, copper membrane-associated monooxygenases (CuMOs), which is a diverse group of membrane-bound enzymes. The Ny_amoB structure reveals that the fold of the N-terminal domain of the B subunit in the AMO/pMMO superfamily is very well conserved as is the presence of an N-terminal copper binding site); Candidatus Nitrosocaldus yellowstonensis [Lawton 2014]
- malfunction (two copies of amoA (amoA1 and amoA2), they differ by one nucleotide. Either copy of amoA is sufficient to support growth when the other copy is disrupted. Inactivation of amoA1 results in slower growth); Nitrosomonas europaea [Hommes 1998]
- malfunction (two copies of amoA (amoA1 and amoA2), they differ by one nucleotide. Either copy of amoA is sufficient to support growth when the other copy is disrupted. Inactivation of amoA2 does not results in slower growth); Nitrosomonas europaea [Hommes 1998]
- metabolism (Nitrosomonas europaea is an aerobic nitrifying bacterium that oxidizes ammonia (NH3) to nitrite (NO2-) through the sequential activities of ammonia monooxygenase (AMO) and hydroxylamine dehydrogenase (HAO)); Nitrosomonas europaea [Bennett 2016]
- metabolism (nitrification is a fundamental process in the marine nitrogen cycle that makes fixed nitrogen available in the form of nitrite and nitrate to primary producers and for denitrification and anaerobic ammonium oxidation. Nitrification results from the combination of two processes: ammonia oxidation and nitrite oxidation. The ammonia oxidation process starts with the oxidation of ammonia to hydroxylamine, which is catalyzed by ammonia monoxygenase, AMO); Crenarchaeota [Lopez-Legentil 2010]
- physiological function (AmoA function is essential for energy production); Candidatus Nitrosotalea, Nitrosopumilus, Nitrososphaera [Macqueen 2016]
- physiological function (AmoC3 is involved in the heat shock response. AmoC3 functions in part as an alternative stress response subunit that mediates the stability of ammonia monooxygenase during heat shock and other conditions that cause membrane stress or instability of the ammonia monooxygenase holoenzyme); Nitrosomonas europaea [Berube 2012]
- physiological function (enzyme AMO converts ammonia to hydroxylamine in nitrifiers); Candidatus Nitrosocaldus yellowstonensis [Lawton 2014]

References:
[Arp 2002] Arp, D.J.; Sayavedra-Soto, L.A.; Hommes, N.G. Molecular biology and biochemistry of ammonia oxidation by Nitrosomonas europaea (2002), Arch. Microbiol., 178, 250-255.
[Hyman 1988] Hyman, M.R.; Murton, I.B.; Arp, D.J. Interaction of ammonia monooxygenase from Nitrosomonas europaea with alkanes, alkenes, and alkynes (1988), Appl. Environ. Microbiol., 54, 3187-3190.
[Keener 1993] Keener, W.K.; Arp, D.J. Kinetic studies of ammonia monooxygenase inhibition in Nitrosomonas europaea by hydrocarbons and halogenated hydrocarbons in an optimized whole-cell assay (1993), Appl. Environ. Microbiol., 59, 2501-2510.
[Juliette 1993a] Juliette, L.Y.; Hyman, M.R.; Arp, D.J. Inhibition of ammonia oxidation in Nitrosomonas europaea by sulfur compounds: thioethers are oxidized to sulfoxides by ammonia monooxygenase (1993), Appl. Environ. Microbiol., 59, 3718-3727.
[Juliette 1993b] Juliette, L.Y.; Hyman, M.R.; Arp, D.J. Mechanism-based inactivation of ammonia monooxygenase in Nitrosomonas europaea by allylsulfide (1993), Appl. Environ. Microbiol., 59, 3728-3735.
[Hyman 1994] Hyman, M.R.; Page, C.L.; Arp, D.J. Oxidation of methyl fluoride and dimethyl ether by ammonia monooxygenase in Nitrosomonas europaea (1994), Appl. Environ. Microbiol., 60, 3033-3035.
[Beman 2007] Beman, J.M.; Roberts, K.J.; Wegley, L.; Rohwer, F.; Francis, C.A. Distribution and diversity of archaeal ammonia monooxygenase genes associated with corals (2007), Appl. Environ. Microbiol., 73, 5642-5647.
[Fiencke 2006] Fiencke, C.; Bock, E. Immunocytochemical localization of membrane-bound ammonia monooxygenase in cells of ammonia oxidizing bacteria (2006), Arch. Microbiol., 185, 99-106.
[Bergmann 1994] Bergmann, D.J.; Hooper, A.B. Sequence of the gene, amoB, for the 43-kDa polypeptide of ammonia monooxygenase of Nitrosomonas europaea (1994), Biochem. Biophys. Res. Commun., 204, 759-762.
[Keener 1998] Keener, W.K.; Russell, S.A.; Arp, D.J. Kinetic characterization of the inactivation of ammonia monooxygenase in Nitrosomonas europaea by alkyne, aniline and cyclopropane derivatives (1998), Biochim. Biophys. Acta, 1388, 373-385.
[Whittaker 2000] Whittaker, M.; Bergmann, D.; Arciero, D.; Hooper, A.B. Electron transfer during the oxidation of ammonia by the chemolithotrophic bacterium Nitrosomonas europaea (2000), Biochim. Biophys. Acta, 1459, 346-355.
[Gilch 2009a] Gilch, S.; Meyer, O.; Schmidt, I. A soluble form of ammonia monooxygenase in Nitrosomonas europaea (2009), Biol. Chem., 390, 863-873.
[Moi 1996] Moi, J.W.; Crossman, L.C.; Spiro, S.; Richardson, D.J. The purification of ammonia monooxygenase from Paracoccus denitrificans (1996), FEBS Lett., 387, 71-74.
[Zahn 1996] Zahn, J.A.; Arciero, D.M.; Hooper, A.B.; DiSpirito, A.A. Evidence for an iron center in the ammonia monooxygenase from Nitrosomonas europaea (1996), FEBS Lett., 397, 35-38.
[Holmes 1995] Holmes, A.J.; Costello, A.; Lidstrom, M.E.; Murrell, J.C. Evidence that particulate methane monooxygenase and ammonia monooxygenase may be evolutionarily related (1995), FEMS Microbiol. Lett., 132, 203-208.
[Shears 1986] Shears, J.H.; Wood, P.M. Tri- and tetramethylhydroquinone as electron donors for ammonia monooxygenase in whole cells of Nitrosomonas europaea (1986), FEMS Microbiol. Lett., 33, 281-284.
[Rasche 1990] Rasche, M.E.; Hicks, R.E.; Hyman, M.R.; Arp, D.J. Oxidation of monohalogenated ethanes and n-chlorinated alkanes by whole cells of Nitrosomonas europaea (1990), J. Bacteriol., 172, 5368-5373.
[Ensign 1993] Ensign, S.A. Hyman, M.R.; Arp, D.J.: In vitro activation of ammonia monooxygenase from Nitrosomonas europaea by copper (1993), J. Bacteriol., 175, 1971-1980.
[Juliette 1995] Juliette, L.Y.; Hyman, M.R.; Arp, D.J. Roles of bovine serum albumin and copper in the assay and stability of ammonia monooxygenase activity in vitro (1995), J. Bacteriol., 177, 4908-4913.
[Hommes 1998] Hommes, N.G.; Sayavedra-Soto, L.A.; Arp, D.J. Mutagenesis and expression of amo, which codes for ammonia monooxygenase in Nitrosomonas europaea (1998), J. Bacteriol., 180, 3353-3359.
[Schmidt 2008] Schmidt, I. Nitric oxide: interaction with the ammonia monooxygenase and regulation of metabolic activities in ammonia oxidizers (2008), Methods Enzymol., 440, 121-135.
[Gilch 2009b] Gilch, S.; Vogel, M.; Lorenz, M.W.; Meyer, O.; Schmidt, I. Interaction of the mechanism-based inactivator acetylene with ammonia monooxygenase of Nitrosomonas europaea (2009), Microbiology, 155, 279-284.
[Stopnisek 2010] Stopnisek, N.; Gubry-Rangin, C.; Hoefferle, S.; Nicol, G.W.; Mandic-Mulec, I.; Prosser, J.I. Thaumarchaeal ammonia oxidation in an acidic forest peat soil is not influenced by ammonium amendment (2010), Appl. Environ. Microbiol., 76, 7626-7634.
[Martens-Habbena 2011] Martens-Habbena, W.; Stahl, D.A. Nitrogen metabolism and kinetics of ammonia-oxidizing archaea (2011), Methods Enzymol., 496, 465-487.
[Lopez-Legentil 2010] Lopez-Legentil, S.; Erwin, P.M.; Pawlik, J.R.; Song, B. Effects of sponge bleaching on ammonia-oxidizing Archaea: distribution and relative expression of ammonia monooxygenase genes associated with the barrel sponge Xestospongia muta (2010), Microb. Ecol., 60, 561-571.
[Zhang 2013] Zhang, S.; Li, W.; Zhang, D.; Huang, X.; Qin, W.; Gu, J. Purification and characterization of a low-temperature ammonia monooxygenase from heterotrophic nitrifier Acinetobacter sp. Y16 (2013), Desalin. Water Treatment, 53, 257-262.
[Tavormina 2011] Tavormina, P.L.; Orphan, V.J.; Kalyuzhnaya, M.G.; Jetten, M.S.; Klotz, M.G. A novel family of functional operons encoding methane/ammonia monooxygenase-related proteins in gammaproteobacterial methanotrophs (2011), Environ. Microbiol. Rep., 3, 91-100.
[Berube 2012] Berube, P.M.; Stahl, D.A. The divergent AmoC3 subunit of ammonia monooxygenase functions as part of a stress response system in Nitrosomonas europaea (2012), J. Bacteriol., 194, 3448-3456.
[Bennett 2016] Bennett, K.; Sadler, N.C.; Wright, A.T.; Yeager, C.; Hyman, M.R. Activity-based protein profiling of ammonia monooxygenase in Nitrosomonas europaea (2016), Appl. Environ. Microbiol., 82, 2270-2279 .
[Radeva 2014] Radeva, G.; Kenarova, A.; Bachvarova, V.; Flemming, K.; Popov, I.; Vassilev, D.; Selenska-Pobell, S. Phylogenetic diversity of archaea and the archaeal ammonia monooxygenase gene in uranium mining-impacted locations in Bulgaria (2014), Archaea, 2014, 196140 .
[Zhang 2015] Zhang, S.; Li, W.; Zhang, D.; Huang, X.; Qin, W.; Gu, J. Purification and characterization of a low-temperature ammonia monooxygenase from heterotrophic nitrifier Acinetobacter sp. Y16 (2015), Desalin. Water Treatment, 53, 257-262 .
[Kitamura 2016] Kitamura, R.; Ishii, K.; Maeda, I.; Kozaki, T.; Iwabuchi, K.; Saito, T. Evaluation of bacterial communities by bacteriome analysis targeting 16S rRNA genes and quantitative analysis of ammonia monooxygenase gene in different types of compost (2016), J. Biosci. Bioeng., 121, 57-65 .
[Macqueen 2016] Macqueen, D.J.; Gubry-Rangin, C. Molecular adaptation of ammonia monooxygenase during independent pH specialization in Thaumarchaeota (2016), Mol. Ecol., 25, 1986-1999 .
[Miyaji 2015] Miyaji, A.; Miyoshi, T.; Motokura, K.; Baba, T. Discrimination of the prochiral hydrogens at the C-2 position of n-alkanes by the methane/ammonia monooxygenase family proteins (2015), Org. Biomol. Chem., 13, 8261-8270 .
[Lawton 2014] Lawton, T.J.; Ham, J.; Sun, T.; Rosenzweig, A.C. Structural conservation of the B subunit in the ammonia monooxygenase/particulate methane monooxygenase superfamily (2014), Proteins, 82, 2263-2267 .